Kinetic measurements of one enzymatic reaction
Lactococcus lactis subsp. lactis: tripeptide aminopeptidase (EC 3.4.11.4).
  - forward direction; rate law Michaelis-Menten; pH 7.5, 37 °C; concentration(L-Alanyl-L-alanyl-L-alanine) 0.000167 to 0.001 M, Km(L-Alanyl-L-alanyl-L-alanine) 0.000154 ± 2.6e-05 M, kcat 144 ± 7.4 s^-1, kcat/Km(L-Alanyl-L-alanyl-L-alanine) 9.35e+05 M^-1 s^-1, concentration(unknown compound) 0.002067 katal g^-1
  - forward direction; rate law Michaelis-Menten; pH 7.5, 37 °C; concentration(Zn2+) 0.001 M, kcat/Km(L-Alanyl-L-alanyl-L-alanine) 1.22e+06 M^-1 s^-1, Km(L-Alanyl-L-alanyl-L-alanine) 0.000165 ± 5.1e-05 M, kcat 202 ± 8.6 s^-1, concentration(unknown compound) 0.002067 katal g^-1, concentration(L-Alanyl-L-alanyl-L-alanine) 0.000167 to 0.001 M
  - forward direction; rate law Michaelis-Menten; pH 7.5, 37 °C; kcat/Km(L-Alanyl-L-alanyl-L-alanine) 7.96e+05 M^-1 s^-1, Km(L-Alanyl-L-alanyl-L-alanine) 7.78e-05 ± 7.2e-05 M, concentration(Co2+) 0.001 M, kcat 61.9 ± 1.3 s^-1, concentration(L-Alanyl-L-alanyl-L-alanine) 0.000167 to 0.001 M, concentration(unknown compound) 0.002067 katal g^-1
  - forward direction; rate law Michaelis-Menten; pH 7.5, 37 °C; concentration(unknown compound) 0.002067 katal g^-1, concentration(L-Alanyl-L-alanyl-L-alanine) 0.000167 to 0.001 M, kcat/Km(L-Alanyl-L-alanyl-L-alanine) 4.24e+05 M^-1 s^-1, kcat 89.4 ± 12 s^-1, concentration(Mn2+) 0.001 M, Km(L-Alanyl-L-alanyl-L-alanine) 0.000211 ± 8.1e-05 M

Reaction: H2O + L-Alanyl-L-alanyl-L-alanine <-> L-Alanine + L-Alanyl-L-alanine (SABIO-RK)